Clodronic Acid
Cavia, Comparative Toxicogenomics Database, MeSH D004002

Clodronic Acid results in increased activity of protein:
- CASP3 (PMID 23377347)

Interactions in context:
- acetyl-aspartyl-glutamyl-valyl-aspartal inhibits the reaction [Clodronic Acid results in increased activity of CASP3 protein] (PMID 23377347)
